Pathway figure: Cell signaling transduction pathways controlled by WISP-1 in different cancer cells
Paper: Dual effect of WISP-1 in diverse pathological processes. Mengmeng Feng, et al. Chin J Cancer Res. 2016 Dec;28(6):553-560. PMC5242448, 1
Automatic matches of the figure's words to Homo sapiens gene names (unchecked): NOTCH1, SRC, EGFR, MMP2, MMP9, ICAM1, VEGFA

Caption: The cell signaling transduction pathways controlled by WISP-1 in different cancer cells. (A) Oncogenic role of WISP-1 in cancer cells. WISP-1 promotes cell migration and invasion by activating αvβ3 integrin receptor, Ras/Raf-1/MEK/ERK or NF-κB signaling pathways, which may further up-regulate the expression of MMP2 and MMP9 in human osteosarcoma; WISP-1 accelerates cell migration by up-regulating the expression of ICAM1 via activating αvβ3 integrin receptor and the signaling transduction pathways of ASK-1, JNK/P38 or AP-1 in oral squamous cell carcinoma (OSCC); WISP-1 also activates αvβ3 integrin receptor, FAX or c-Src, which may then up-regulate VEGF-A expression by transactivating EGFR/ERK/ HIF1-α, and finally promotes the proliferation and migration in OSCC; (B) Tumor suppressing role of WISP-1 in cancer cells. WISP-1 is up-regulated by Notch1 signaling transduction pathway and the increased WISP-1 may result in the inhibition of cell proliferation in human melanoma.
